Catabolite repression protein CAT5 (CAT5, YOR125C, UniProt P41735); also called Coenzyme Q biosynthesis protein 7, Ubiquinone biosynthesis protein COQ7

Organism: Saccharomyces cerevisiae S288C
EC: 1.14.99.60, 1.14.13.253
Location: Mitochondrion inner membrane
General function: Coenzyme transport and metabolism
Specific function: Central metabolic regulator required for the derepression of PCK1, and thereby gluconeogenesis. Necessary for transcriptional activation of the CAT8 gene. Also involved in the control of expression of other enzymes of gluconeogenesis and those of respiration and the glyoxylate cycle. Also involved in one or more monooxygenase steps of ubiquinone biosynthesis

Gene Ontology
Function: binding; ion binding; cation binding; metal ion binding; transition metal ion binding; catalytic activity; oxidoreductase activity
Process: oxidation reduction; cellular metabolic process; macromolecule metabolic process; protein metabolic process; cofactor metabolic process; coenzyme metabolic process; oxidoreduction coenzyme metabolic process; ubiquinone metabolic process; ubiquinone biosynthetic process; metabolic process

References
PMID 8557031, PMID 8621692, PMID 8904341, PMID 9200815, PMID 9169874, PMID 9452453, PMID 12748633, PMID 14576278